Regulon: HmgQ regulon
Species: Shewanella sediminis HAW-EB3
Database: RegPrecise 3
Biological process: Tyrosine degradation
Effector: 4-hydroxyphenylpyruvate
Regulator family: LysR
Regulator locus tag: Ssed_2686
Regulog: HmgQ - Shewanellaceae
Regulator type: Transcription factor
Regulation mode: activator (repressor)
Size: 2 genes in 2 operons
Method: comparative genomics reconstruction; positions are relative to the first gene's start codon

Regulated operons:
Operon hpd
  Site: ATCTAAAATTTCGAT at -190 (score 5.4)
  hpd (Ssed_2687): 4-hydroxyphenylpyruvate dioxygenase (EC 1.13.11.27)
Operon hmgQ
  Site: ATCGAAATTTTAGAT at -47 (score 5.4)
  hmgQ (Ssed_2686): Tyrosine degradation transcriptional regulator, LysR family
